AuxillaryTransportUnit;PKD1
Organism: Homo sapiens
Source: Surfaceome, subclasses

Members (5):
- PKD1, PKD1L1, PKD1L2, PKD1L3, PKDREJ